EC 1.1.1.269: 2-(S)-hydroxypropyl-CoM dehydrogenase (BRENDA)
Synonyms: (S)-hydroxypropyl-coenzyme M dehydrogenase, (S)-hydroxypropylthioethanesulfonate dehydrogenase, 2-(2-(S)-hydroxypropylthio)ethanesulfonate dehydrogenase, HPCDH3, S-HPCDH, xecE, xecE1, xecE3
MetaCyc pathways: propane degradation I; propane degradation II; propene degradation

Protein in Xanthobacter autotrophicus: Py2 [Krishnakumar 2006]; xecE1 (Q56841) [Sliwa 2010, Clark 2019]; xecE3 (A7IQH5) [Bakelar 2013]
Reaction and mechanism in Xanthobacter autotrophicus: (2S)-2-hydroxypropyl-CoM + NAD+ = 2-oxopropyl-CoM + NADH + H+ (active site structure modeling and stereochemistry of reaction mechanism, overview) [Clark 2019]
Natural substrates and products in Xanthobacter autotrophicus: 2-(S)-hydroxypropyl-CoM + NAD+ -> 2-oxopropyl-CoM + NADH + H+ [Bakelar 2013]; (2S)-2-hydroxypropyl-CoM + NAD+ <=> 2-oxopropyl-CoM + NADH + H+ [Clark 2019]
Substrates and products in Xanthobacter autotrophicus: 2-(S)-hydroxypropyl-CoM + NAD+ -> 2-oxopropyl-CoM + NADH + H+ [Krishnakumar 2006]; (R)-2-butanol + NAD+ <=> 2-butanone + NADH + H+ [Sliwa 2010]; (S)-2-butanol + NAD+ <=> 2-butanone + NADH + H+ [Sliwa 2010]; 2-(2-hydroxyethylthio)ethanesulfonate + NAD+ <=> 2-(formylmethylthio)ethanesulfonate + NADH + H+ (achiral mimic of both R-hydroxypropyl-CoM and S-hydroxypropyl-CoM, substrate for both the R- and S-HPCDH enzymes with identical Km values) [Sliwa 2010]; 2-(R)-hydroxypropyl-CoM + NAD+ <=> 2-oxopropyl-CoM + NADH + H+ [Sliwa 2010]; 2-(R)-hydroxypropyl-CoM + NAD+ <=> 2-oxopropyl-CoM + NADH + H+ (poor substrate. S-HPCDH3 cannot bind hydroxypropyl-CoM with CoM oriented properly in the sulfonate-binding pocket that consists of residues R211 and K214. R-hydroxypropyl-CoM binds to S-HPCDH3 with a 290-fold lower affinity but in an orientation where the hydroxyl and hydrogen on C2 can be more properly aligned with tyrosine 156 and NAD+, such that kcat decreases by 4.5-fold relative to the natural substrate S-hydroxypropyl-CoM) [Sliwa 2010]; 2-(S)-hydroxypropyl-CoM + NAD+ <=> 2-oxopropyl-CoM + NADH + H+ [Sliwa 2010]; 2-(S)-hydroxypropyl-CoM + NAD+ <=> 2-oxopropyl-CoM + NADH + H+ (oxidation of S-hydroxypropyl-CoM with a kcat that is 402 times less than that for R-hydroxypropyl-CoM) [Sliwa 2010]; 2-butanone + NADH + H+ <=> (S)-2-butanol + (R)-2-butanol + NAD+ [Sliwa 2010]; 2-butanone + NADH + H+ <=> (S)-2-butanol + (R)-2-butanol + NAD+ (product: without additions, 99.2% (S)-enantiomer + 0.8% (R)-enantiomer, in presence of 1 mM ethansulfonate 99.0% (S)-enantiomer + 2% (R)-enantiomer. Mutant K214A, without additions, 91.6% (S)-enantiomer + 8.4% (R)-enantiomer, in presence of 1 mM ethansulfonate 90.9% (S)-enantiomer + 9.1% (R)-enantiomer) [Sliwa 2010]; 2-oxopropyl-CoM + NADH + H+ <=> 2-(R)-hydroxypropyl-CoM + NAD+ [Sliwa 2010]; 2-propanol + NAD+ <=> acetone + NADH + H+ [Sliwa 2010]; 2-(S)-hydroxypropyl-CoM + NAD+ -> 2-oxopropyl-CoM + NADH + H+ (substrate binding structures, overview) [Bakelar 2013]; (2S)-2-hydroxypropyl-CoM + NAD+ <=> 2-oxopropyl-CoM + NADH + H+ (substrate binding structure, overview) [Clark 2019]; substrate specificity of the stereochemically different isozymes, R-HPCDH (EC 1.1.1.268) and S-HPCDH are 41% identical to each other, overview [Clark 2019]
Cofactors in Xanthobacter autotrophicus: NAD+ [Krishnakumar 2006, Bakelar 2013, Clark 2019]; NADH [Clark 2019]
Inhibitors (-) in Xanthobacter autotrophicus: 2-(2-methyl-2-hydroxypropylthio)ethanesulfonate (competitive; competitive) [Sliwa 2010]
Ki in Xanthobacter autotrophicus: 0.29 mM for 2-(2-methyl-2-hydroxypropylthio)ethanesulfonate (pH 7.5, 30°C) [Sliwa 2010]; 0.29 mM for 2-(2-methyl-2-hydroxypropylthio)ethanesulfonate (wild-type, pH 7.5, 30°C) [Sliwa 2010]
KM in Xanthobacter autotrophicus: 0.031 mM for 2-(S)-hydroxypropyl-CoM (wild-type, pH 7.5, 30°C) [Sliwa 2010]; 0.068 mM for 2-oxopropyl-CoM (pH 7.5, 30°C) [Sliwa 2010]; 0.096 mM for 2-(R)-hydroxypropyl-CoM (pH 7.5, 30°C) [Sliwa 2010]; 0.22 mM for 2-(S)-hydroxypropyl-CoM (pH 7.5, 30°C) [Sliwa 2010]; 0.27 mM for 2-oxopropyl-CoM (wild-type, pH 7.5, 30°C) [Sliwa 2010]; 0.97 mM for 2-(2-hydroxyethylthio)ethanesulfonate (wild-type, pH 7.5, 30°C) [Sliwa 2010]; 1.6 mM for 2-(S)-hydroxypropyl-CoM (mutant R211A, pH 7.5, 30°C) [Sliwa 2010]; 1.8 mM for 2-(S)-hydroxypropyl-CoM (mutant Y156A, pH 7.5, 30°C) [Sliwa 2010]; 2.3 mM for 2-(S)-hydroxypropyl-CoM (mutant K214A, pH 7.5, 30°C) [Sliwa 2010]; 9.1 mM for 2-(R)-hydroxypropyl-CoM (wild-type, pH 7.5, 30°C) [Sliwa 2010]; 9.5 mM for 2-(S)-hydroxypropyl-CoM (mutant S143A, pH 7.5, 30°C) [Sliwa 2010]; 11 mM for 2-oxopropyl-CoM (mutant R211A, pH 7.5, 30°C) [Sliwa 2010]; 12 mM for 2-oxopropyl-CoM (mutant K214A, pH 7.5, 30°C) [Sliwa 2010]; 28 mM for (S)-2-butanol (wild-type, pH 7.5, 30°C) [Sliwa 2010]; 68 mM for (R)-2-butanol (wild-type, pH 7.5, 30°C) [Sliwa 2010]; 72 mM for 2-butanone (mutant K214A, pH 7.5, 30°C) [Sliwa 2010]; 120 mM for 2-butanone (wild-type, pH 7.5, 30°C) [Sliwa 2010]; 180 mM for 2-butanone (mutant R211A, pH 7.5, 30°C) [Sliwa 2010]; 720 mM for 2-propanol (mutant R211A, pH 7.5, 30°C) [Sliwa 2010]; 950 mM for 2-propanol (mutant K214A, pH 7.5, 30°C) [Sliwa 2010]; 1400 mM for 2-propanol (wild-type, pH 7.5, 30°C) [Sliwa 2010]
kcat in Xanthobacter autotrophicus: 0.013 s-1 for 2-(S)-hydroxypropyl-CoM (mutant S143A, pH 7.5, 30°C) [Sliwa 2010]; 0.039 s-1 for 2-butanone (mutant K214A, pH 7.5, 30°C) [Sliwa 2010]; 0.044 s-1 for 2-butanone (wild-type, pH 7.5, 30°C) [Sliwa 2010]; 0.072 s-1 for 2-butanone (mutant R211A, pH 7.5, 30°C) [Sliwa 2010]; 0.12 s-1 for 2-(S)-hydroxypropyl-CoM (pH 7.5, 30°C) [Sliwa 2010]; 0.65 s-1 for 2-(S)-hydroxypropyl-CoM (mutant Y156A, pH 7.5, 30°C) [Sliwa 2010]; 1 s-1 for (R)-2-butanol (wild-type, pH 7.5, 30°C) [Sliwa 2010]; 1.7 s-1 for 2-propanol (mutant K214A, pH 7.5, 30°C) [Sliwa 2010]; 1.7 s-1 for 2-propanol (mutant R211A, pH 7.5, 30°C) [Sliwa 2010]; 2 s-1 for 2-propanol (wild-type, pH 7.5, 30°C) [Sliwa 2010]; 2.6 s-1 for (S)-2-butanol (wild-type, pH 7.5, 30°C) [Sliwa 2010]; 3.8 s-1 for 2-(2-hydroxyethylthio)ethanesulfonate (wild-type, pH 7.5, 30°C) [Sliwa 2010]; 5.5 s-1 for 2-(R)-hydroxypropyl-CoM (wild-type, pH 7.5, 30°C) [Sliwa 2010]; 5.8 s-1 for 2-(S)-hydroxypropyl-CoM (mutant K214A, pH 7.5, 30°C) [Sliwa 2010]; 8.6 s-1 for 2-oxopropyl-CoM (mutant R211A, pH 7.5, 30°C) [Sliwa 2010]; 9.6 s-1 for 2-oxopropyl-CoM (mutant K214A, pH 7.5, 30°C) [Sliwa 2010]; 11 s-1 for 2-oxopropyl-CoM (wild-type, pH 7.5, 30°C) [Sliwa 2010]; 16 s-1 for 2-(S)-hydroxypropyl-CoM (mutant R211A, pH 7.5, 30°C) [Sliwa 2010]; 25 s-1 for 2-(S)-hydroxypropyl-CoM (wild-type, pH 7.5, 30°C) [Sliwa 2010]; 29 s-1 for 2-oxopropyl-CoM (pH 7.5, 30°C) [Sliwa 2010]; 49 s-1 for 2-(R)-hydroxypropyl-CoM (pH 7.5, 30°C) [Sliwa 2010]
kcat/KM in Xanthobacter autotrophicus: 0.0014 mM-1 s-1 for 2-(S)-hydroxypropyl-CoM (mutant S143A, pH 7.5, 30°C) [Sliwa 2010]; 0.0148 mM-1 s-1 for (R)-2-butanol (wild-type, pH 7.5, 30°C) [Sliwa 2010]; 0.0928 mM-1 s-1 for (S)-2-butanol (wild-type, pH 7.5, 30°C) [Sliwa 2010]; 0.35 mM-1 s-1 for 2-(S)-hydroxypropyl-CoM (mutant Y156A, pH 7.5, 30°C) [Sliwa 2010]; 0.37 mM-1 s-1 for 2-butanone (wild-type, pH 7.5, 30°C) [Sliwa 2010]; 0.4 mM-1 s-1 for 2-butanone (mutant R211A, pH 7.5, 30°C) [Sliwa 2010]; 0.53 mM-1 s-1 for 2-(S)-hydroxypropyl-CoM (pH 7.5, 30°C) [Sliwa 2010]; 0.54 mM-1 s-1 for 2-butanone (mutant K214A, pH 7.5, 30°C) [Sliwa 2010]; 0.6 mM-1 s-1 for 2-(R)-hydroxypropyl-CoM (wild-type, pH 7.5, 30°C) [Sliwa 2010]; 0.75 mM-1 s-1 for 2-oxopropyl-CoM (mutant R211A, pH 7.5, 30°C) [Sliwa 2010]; 0.81 mM-1 s-1 for 2-oxopropyl-CoM (mutant K214A, pH 7.5, 30°C) [Sliwa 2010]; 1.4 mM-1 s-1 for 2-propanol (wild-type, pH 7.5, 30°C) [Sliwa 2010]; 1.8 mM-1 s-1 for 2-propanol (mutant K214A, pH 7.5, 30°C) [Sliwa 2010]; 2.4 mM-1 s-1 for 2-propanol (mutant R211A, pH 7.5, 30°C) [Sliwa 2010]; 2.5 mM-1 s-1 for 2-(S)-hydroxypropyl-CoM (mutant K214A, pH 7.5, 30°C) [Sliwa 2010]; 10 mM-1 s-1 for 2-(S)-hydroxypropyl-CoM (mutant R211A, pH 7.5, 30°C) [Sliwa 2010]; 39 mM-1 s-1 for 2-oxopropyl-CoM (wild-type, pH 7.5, 30°C) [Sliwa 2010]; 420 mM-1 s-1 for 2-oxopropyl-CoM (pH 7.5, 30°C) [Sliwa 2010]; 500 mM-1 s-1 for 2-(R)-hydroxypropyl-CoM (pH 7.5, 30°C) [Sliwa 2010]; 790 mM-1 s-1 for 2-(S)-hydroxypropyl-CoM (wild-type, pH 7.5, 30°C) [Sliwa 2010]
Function in Xanthobacter autotrophicus: metabolism (the bacterium produces R- and S-HPCDH, EC 1.1.1.268 and EC 1.1.1.269, simultaneously to facilitate transformation of R- and S-enantiomers of epoxy-propane to acommon achiral product 2-ketopropyl-CoM) [Bakelar 2013]; structural basis for stereospecificity of S-HPCDH, comparison to R-HPCDH, EC 1.1.1.268, overview. Placement of catalytic residues within the active site of each enzyme is nearly identical, structural differences in the surrounding area provide each enzyme with a distinct substrate binding pocket. The active site of S-HPCDH is located in a cleft between the N- and C-terminal domains, the catalytic tetrad comprises residues Y156, K160, S143, and N115 [Bakelar 2013]; evolution (the enzyme belongs to the short-chain dehydrogenases/reductase (SDR) superfamily of enzymes. The C-terminal domains of SDR enzymes are responsible for imparting substrate specificity) [Clark 2019]; metabolism ((R)- and (S)-hydroxypropyl-coenzyme M dehydrogenase (R- and S-HPCDH), are part of a bacterial pathway of short-chain alkene and epoxide metabolism. R- and S-HPCDH act on different substrate enantiomers in a common pathway) [Clark 2019]; structure-function relationship, active site structure modeling and stereochemistry of reaction mechanism, overview. The C-terminal domains of SDR enzymes are responsible for imparting substrate specificity [Clark 2019]
Variants in Xanthobacter autotrophicus: K160A (inactive) [Sliwa 2010]; K214A (substantially reduced catalytic efficiencies with the natural substrates in both the oxidative and reductive direction) [Sliwa 2010]; R211A (substantially reduced catalytic efficiencies with the natural substrates in both the oxidative and reductive direction) [Sliwa 2010]; S143A (residue acts as H-bond donor to substrate and in charge stabilization of the transition state, large increase in Km value) [Sliwa 2010]; Y156A (mutation in general acid/base, large increase in Km value) [Sliwa 2010]; Y156F (inactive) [Sliwa 2010]
Crystal structure in Xanthobacter autotrophicus: purified recombinant S-HPCDH free or bound to substrates 2-(S)-hydroxypropyl-CoM and NAD+, sitting drop vapour diffusion method, mixing of equal volumes of 13 mg/ml protein in buffer containing 25% glycerol, with or without 0.05 mM NAD+ and 0.05 mM 2-(S)-hydroxypropyl-CoM, with well solution containing of 0.1 M Bis-Tris, pH 6.5, 0.35 M ammonium acetate and 27% PEG 3350, X-ray diffraction structure determination and analysis at 1.60 A resolution [Bakelar 2013]; purified recombinant enzyme, X-ray diffraction structure determination and analysis [Clark 2019]
Cloning in Xanthobacter autotrophicus: expression in Escherichia coli [Sliwa 2010]
Purification in Xanthobacter autotrophicus: recombinant enzyme [Sliwa 2010]
Names used in Xanthobacter autotrophicus: (S)-hydroxypropyl-coenzyme M dehydrogenase [Krishnakumar 2006, Bakelar 2013, Clark 2019]; (S)-hydroxypropylthioethanesulfonate dehydrogenase [Krishnakumar 2006]; S-HPCDH [Krishnakumar 2006, Bakelar 2013, Clark 2019]; HPCDH3 [Sliwa 2010]; xecE1 [Sliwa 2010]; xecE3 [Sliwa 2010]; xecE [Clark 2019]

Protein in Xanthobacter sp.: studied in [Krum 2001]
Natural substrates and products in Xanthobacter sp.: 2-(S)hydroxypropyl-CoM + NAD+ -> 2-oxopropyl-CoM + NADH (involved in propylene metabolism in bacteria) [Krum 2001]
Cofactors in Xanthobacter sp.: 2-mercaptoethanesulfonate (i.e. coenzyme M: function in catabolic pathway of hydrocarbon oxidation) [Krum 2001]; NAD+ [Krum 2001]
Source tissue in Xanthobacter sp.: cell culture (metabolism of propylene depends on the presence of a linear megaplasmid, that encodes enzymes of alkene oxidation, epoxide carboxylation and CoM biosynthesis) [Krum 2001]

Protein in Xanthobacter autotrophicus ATCC BAA-1158: xecE1 (Q56841) [Clark 2019]
Natural substrates and products in Xanthobacter autotrophicus ATCC BAA-1158: (2S)-2-hydroxypropyl-CoM + NAD+ <=> 2-oxopropyl-CoM + NADH + H+ [Clark 2019]
Substrates and products in Xanthobacter autotrophicus ATCC BAA-1158: (2S)-2-hydroxypropyl-CoM + NAD+ <=> 2-oxopropyl-CoM + NADH + H+ (substrate binding structure, overview) [Clark 2019]; substrate specificity of the stereochemically different isozymes, R-HPCDH (EC 1.1.1.268) and S-HPCDH are 41% identical to each other, overview [Clark 2019]

Protein in Xanthobacter sp. Py2: studied in [Krum 2001]
Natural substrates and products in Xanthobacter sp. Py2: 2-(S)hydroxypropyl-CoM + NAD+ -> 2-oxopropyl-CoM + NADH (involved in propylene metabolism in bacteria) [Krum 2001]

References:
[Krum 2001] Krum, J.G.; Ensign, S.A. Evidence that a linear megaplasmid encodes enzymes of aliphatic alkene and epoxide metabolism and coenzyme M (2-mercaptoethanesulfonate) biosynthesis in Xanthobacter strain Py2 (2001), J. Bacteriol., 183, 2172-2177.
[Krishnakumar 2006] Krishnakumar, A.M.; Nocek, B.P.; Clark, D.D.; Ensign, S.A.; Peters, J.W. Structural basis for stereoselectivity in the (R)- and (S)-hydroxypropylthioethanesulfonate dehydrogenases (2006), Biochemistry, 45, 8831-8840.
[Sliwa 2010] Sliwa, D.A.; Krishnakumar, A.M.; Peters, J.W.; Ensign, S.A. Molecular basis for enantioselectivity in the (R)- and (S)-hydroxypropylthioethanesulfonate dehydrogenases, a unique pair of stereoselective short-chain dehydrogenases/reductases involved in aliphatic epoxide carboxylation (2010), Biochemistry, 49, 3487-3498.
[Bakelar 2013] Bakelar, J.W.; Sliwa, D.A.; Johnson, S.J. Crystal structures of S-HPCDH reveal determinants of stereospecificity for R- and S-hydroxypropyl-coenzyme M dehydrogenases (2013), Arch. Biochem. Biophys., 533, 62-68.
[Clark 2019] Clark, D.D. Characterization of the recombinant (R)- and (S)-hydroxypropyl-coenzyme M dehydrogenases A case study to augment the teaching of enzyme kinetics and stereoselectivity (2019), Biochem. Mol. Biol. Educ., 47, 124-132 .